Pathway figure: Schematic pathway of apoptosis-induction by KTH-13-Me
Paper: Anti-Proliferative and Pro-Apoptotic Activities of 4-Methyl-2,6-bis(1-phenylethyl)phenol in Cancer Cells. Nak Yoon Sung, et al. Biomol Ther (Seoul). 2016 Jul;24(4):402-409. PMC4930284, Fig. 5
Text mining of the figure suggests these Homo sapiens genes: CASP14, CASP6, BCL2, CASP12, CASP7, CASP1, CASP2, SRC, CASP10, CASP8, CASP9, CASP5, CASP3, STAT3, CASP4
